Candidate Homo sapiens genes, from OCR of the figure and alias matching: NGFR, IFNA1, CSF3, FGF9, LAMA1, COL9A1, FGFR2, TNC, ITGB3, ITGA9, COL4A5, LAMB1, TEK, THBS2, NGF, PIK3R2, JAK3, CREB5, KITLG, MYB, ITGA2B, THBS3, ITGB4, PRKCA, BCL2L11

Caption: Log2 fold change (mature milk vs. colostrum) of milk type main effect DEG in the PI3K-AKT signaling pathway. Image was produced by the iPathwayGuide software (Advaita Bio, http://advaitabio.com/ipathwayguide)
Paper: Characterization and comparative analysis of transcriptional profiles of porcine colostrum and mature milk at different parities. Brittney N. Keel, et al. BMC Genom Data. 2021;22:25. PMC8353812, F10
Pathway figure: Characterization and comparative analysis of transcriptional profiles of porcine colostrum and mature milk at different parities
